# 5-D-(5/6)-5-C-(Hydroxymethyl)-2,6-dihydroxycyclohex-2-en-1-one
KEGG compound C04815
Also called: 5D-(5/6)-5-C-(Hydroxymethyl)-2,6-dihydroxy-2-cyclohexen-1-one

Properties
Formula: C7H10O4
Exact mass: 158.0579
Mol weight: 158.1519

Reactions
4-Nitrophenyl-3-ketovalidamine <=> 4-Nitroaniline + 5-D-(5/6)-5-C-(Hydroxymethyl)-2,6-dihydroxycyclohex-2-en-1-one (R04367, EC 4.3.3.1)

Cross-references
PubChem: 7377
ChEBI: 16694
NIKKAJI: J2.754.660I
